Organism: Homo sapiens

Ligands in cell-cell communication lists:
1. WNT11 (Protein Wnt-11): listed by CellPhoneDB (via LIANA), CellTalkDB, LIANA consensus, NicheNet v2; PMID 32103204
2. WNT5B (Protein Wnt-5b): listed by CellPhoneDB (via LIANA), CellTalkDB, LIANA consensus, NicheNet v2; PMID 32103204
3. TNFSF9 (Tumor necrosis factor ligand superfamily member 9): listed by CellPhoneDB (via LIANA)

Receptor: KLRG2
Protein name: Killer cell lectin-like receptor subfamily G member 2